# Aldo signalling
Organism: Mus musculus
Source: CellChatDB v2

Ligand -> receptor pairs (+ joins subunits):
- Aldo (made or released through Cyp11b2+Cyp11b1) -> Nr3c1 (non-protein signaling; PMID 28116713)
- Aldo (made or released through Cyp11b2+Cyp11b1) -> Nr3c2 (non-protein signaling; PMID 28116713)

Ligand-side genes: Cyp11b1; Cyp11b2 (Cytochrome P450 11B2, mitochondrial)
Receptor genes: Nr3c1 (Glucocorticoid receptor); Nr3c2 (Mineralocorticoid receptor)